The components of the complex purinergic signaling pathways mediated by extracellular nucleotides
CD39-adenosinergic axis in renal pathophysiology and therapeutics. Bellamkonda K. Kishore, et al. Purinergic Signal. 2018 Jun;14(2):109-120. PMC5940625, Fig. 1

Schematic representation of the components of the complex purinergic signaling pathways mediated by extracellular nucleotides. The horizontal gray colored box shows the components of CD39-adenosinergic axis. The vertical box encloses the components of extracellular cAMP-adenosine pathway. On the extreme right, the formation of extracellular adenine and its interaction with adenine receptor are shown. NT nucleotide transporter; PNX pannexin; CNX connexin; cAMP cyclic AMP; CD39 nucleoside triphosphate diphosphohydrolase 1 (NTPDase1); NPP nucleotide pyrophosphatase; CD73 5′-ectonucleotidase; AC adenylyl cyclase; ePDE ecto-phosphodiesterase; ns-AP tissue-nonspecific alkaline phosphatases; AdeR adenine receptor; ADA adenosine deaminase. For further details, refer to the text (with permission from Peti-Peterdi et al. [])
